interleukin 22 receptor alpha 2
KEGG ortholog K05139
Symbol: IL22RA2

Pathways
- JAK-STAT signaling pathway (map04630)

Functional classification
- KEGG Orthology (KO) > Brite Hierarchies > Protein families: signaling and cellular processes > Cytokine receptors
- Cytokine receptors > Interleukin receptor families > IL10/28 receptor family

Genes in model organisms
- Homo sapiens (human): IL22RA2
- Mus musculus (house mouse): Il22ra2
- Rattus norvegicus (rat): Il22ra2
- Danio rerio (zebrafish): il22ra2

References
- Kotenko SV et al. Identification, cloning, and characterization of a novel soluble receptor that binds IL-22 and neutralizes its activity. J Immunol 166:7096-103 (2001) doi:10.4049/jimmunol.166.12.7096
- Dumoutier L et al. Cloning of a new type II cytokine receptor activating signal transducer and activator of transcription (STAT)1, STAT2 and STAT3. Biochem J 370:391-6 (2003) doi:10.1042/BJ20021935
